L-histidine biosynthesis in Bacillus cereus (strain G9842)

Class: Amino-acid biosynthesis

Sub-pathway: L-histidine from 5-phospho-alpha-D-ribose 1-diphosphate
Step 1 of 9: ATP phosphoribosyltransferase, gene hisG (BCG9842_B3886), UniProt B7IN98, EC 2.4.2.17
  1-(5-phospho-beta-D-ribosyl)-ATP + diphosphate = 5-phospho-alpha-D-ribose 1-diphosphate + ATP [RHEA:18473]
  Location: Cytoplasm
  Evidence for the pathway: by sequence model
Step 1 of 9: ATP phosphoribosyltransferase regulatory subunit, gene hisZ (BCG9842_B3887), UniProt B7IN97
  Location: Cytoplasm
  Function: Required for the first step of histidine biosynthesis. May allow the feedback regulation of ATP phosphoribosyltransferase activity by histidine.
  Evidence for the pathway: by sequence model
Step 2 of 9: Phosphoribosyl-ATP pyrophosphatase, gene hisE (BCG9842_B3879), UniProt B7INA5, EC 3.6.1.31
  1-(5-phospho-beta-D-ribosyl)-ATP + H2O = 1-(5-phospho-beta-D-ribosyl)-5'-AMP + diphosphate + H(+) [RHEA:22828]
  Location: Cytoplasm
  Evidence for the pathway: by sequence model
Step 3 of 9: Phosphoribosyl-AMP cyclohydrolase, gene hisI (BCG9842_B3880), UniProt B7INA4, EC 3.5.4.19
  1-(5-phospho-beta-D-ribosyl)-5'-AMP + H2O = 1-(5-phospho-beta-D-ribosyl)-5-[(5-phospho-beta-D-ribosylamino)methylideneamino]imidazole-4-carboxamide [RHEA:20049]
  Cofactors: Mg(2+), Zn(2+)
  Location: Cytoplasm
  Evidence for the pathway: by sequence model
Step 4 of 9: 1-(5-phosphoribosyl)-5-[(5-phosphoribosylamino)methylideneamino] imidazole-4-carboxamide isomerase, gene hisA (BCG9842_B3882), UniProt B7INA2, EC 5.3.1.16
  1-(5-phospho-beta-D-ribosyl)-5-[(5-phospho-beta-D-ribosylamino)methylideneamino]imidazole-4-carboxamide = 5-[(5-phospho-1-deoxy-D-ribulos-1-ylimino)methylamino]-1-(5-phospho-beta-D-ribosyl)imidazole-4-carboxamide [RHEA:15469]
  Location: Cytoplasm
  Evidence for the pathway: by sequence model
Step 5 of 9: Imidazole glycerol phosphate synthase subunit HisF, gene hisF (BCG9842_B3881), UniProt B7INA3, EC 4.3.2.10
  5-[(5-phospho-1-deoxy-D-ribulos-1-ylimino)methylamino]-1-(5-phospho-beta-D-ribosyl)imidazole-4-carboxamide + L-glutamine = D-erythro-1-(imidazol-4-yl)glycerol 3-phosphate + 5-amino-1-(5-phospho-beta-D-ribosyl)imidazole-4-carboxamide + L-glutamate + H(+) [RHEA:24793]
  Location: Cytoplasm
  Evidence for the pathway: by sequence model
Step 5 of 9: Imidazole glycerol phosphate synthase subunit HisH, gene hisH (BCG9842_B3883), UniProt B7INA1, EC 4.3.2.10, 3.5.1.2
  5-[(5-phospho-1-deoxy-D-ribulos-1-ylimino)methylamino]-1-(5-phospho-beta-D-ribosyl)imidazole-4-carboxamide + L-glutamine = D-erythro-1-(imidazol-4-yl)glycerol 3-phosphate + 5-amino-1-(5-phospho-beta-D-ribosyl)imidazole-4-carboxamide + L-glutamate + H(+) [RHEA:24793]
  L-glutamine + H2O = L-glutamate + NH4(+) [RHEA:15889]
  Location: Cytoplasm
  Function: IGPS catalyzes the conversion of PRFAR and glutamine to IGP, AICAR and glutamate. The HisH subunit catalyzes the hydrolysis of glutamine to glutamate and ammonia as part of the synthesis of IGP and AICAR. The resulting ammonia molecule is channeled to the active site of HisF.
  Evidence for the pathway: by sequence model
Step 6 of 9: Imidazoleglycerol-phosphate dehydratase, gene hisB (BCG9842_B3884), UniProt B7INA0, EC 4.2.1.19
  D-erythro-1-(imidazol-4-yl)glycerol 3-phosphate = 3-(imidazol-4-yl)-2-oxopropyl phosphate + H2O [RHEA:11040]
  Location: Cytoplasm
  Evidence for the pathway: by sequence model
